# Tumor necrosis factor (TNF, UniProt P01375)

Organism: Homo sapiens
Copies in the complex: 3

## Function
Cytokine that binds to TNFRSF1A/TNFR1 and TNFRSF1B/TNFBR. It is mainly secreted by macrophages and can induce cell death of certain tumor cell lines. It is potent pyrogen causing fever by direct action or by stimulation of interleukin-1 secretion and is implicated in the induction of cachexia, Under certain conditions it can stimulate cell proliferation and induce cell differentiation

## Reactions it takes part in
Glucocorticoid receptor (NR3C1)+Cortisol complex => Lipoprotein lipase + Tumor necrosis factor + Adiponectin (ADIPOQ) + Resistin (RETN)

## Regulation
Tumor necrosis factor activates (+) Tumor necrosis factor receptor 1 signaling complex
Tumor necrosis factor activates (+) Tumor necrosis factor receptor superfamily, member 1A
Tumor necrosis factor activates (+) TNFR, FADD, TRADD, RIP, TRAF6 complex
Tumor necrosis factor activates (+) [Tumor necrosis factor receptor superfamily, member 1A:Tumor necrosis factor receptor superfamily member 1B:FAS-associated death domain protein:Tumor necrosis factor receptor type 1-associated DEATH domain protein:Receptor-interacting serine/threonine-protein kinase 1:TNF receptor-associated factor 6]